Kinase or kinase group: MAPK3 (mitogen-activated protein kinase 3)
Species: Homo sapiens
Database: Phospho.ELM

Substrates and sites (56):
- SREBF1 (sterol regulatory element binding transcription factor 1): S117 LKMYPSMPAFSPGPGIKEESV; PMID 10915800
- ETV6 (ETS variant transcription factor 6): S213 SPLDNMIRRLSPAERAQGPRP; S257 ASSESHPKPSSPRQESTRVIQ; PMID 15060146
- RPS6KA5 (ribosomal protein S6 kinase A5): S360 EEFTEMDPTYSPAALPQSSEK; T581 LKPPDNQPLKTPCFTLHYAAP; PMID 15568999
- NFATC4 (nuclear factor of activated T cells 4): S676 FYVSNGRRKRSPTQSFRFLPV; PMID 15657420
- RXRA (retinoid X receptor alpha): S260 VEANMGLNPSSPNDPVTNICQ; PMID 12048211
- MAZ (MYC associated zinc finger protein): T72 PFQAAPAPPPTPQAPAAEPLQ; PMID 11809795
- DUSP1 (dual specificity phosphatase 1): S364 LSYLQSPITTSPSC; PMID 10617468
- ENSP00000352232: S96 SLSPPILAPLSPGAEISPHDL; PMID 10473609
- SREBF2 (sterol regulatory element binding transcription factor 2): S432 EDFNQNVLLMSPPASDSGSQA; S455 SPYSIDSEPGSPLLDDAKVKD; PMID 14988395
- IL16 (interleukin 16): S144 SSSSIRQRISSFETFGSSQLP; PMID 14768064
- THRB (thyroid hormone receptor beta): S142 RRTIQKNLHPSYSCKYEGKCV; PMID 12809513
- RRN3 (RNA polymerase I transcription factor RRN3): S633 TPSSFDTHFRSPSSSVGSPPV; PMID 12620228
- GRB10 (growth factor receptor bound protein 10): S150 NPFPELCGPGSPPVLTPGSLP; S476 STRMNILGSQSPLHPSTLSTV; PMID 15952796
- NCF1 (neutrophil cytosolic factor 1): S345 RRRQARPGPQSPGSPLEEERQ; S348 QARPGPQSPGSPLEEERQTQR; PMID 15629715
- ELK1 (ETS transcription factor ELK1): S383 PPSIHFWSTLSPIAPRSPAKL; S389 WSTLSPIAPRSPAKLSFQFPS; PMID 8548291, 8262053
- SMAD2 (SMAD family member 2): T8 MSSILPFTPPVVKRLLGW; T220 IEPQSNYIPETPPPGYISEDG; S245 QQLNQSMDTGSPAELSPTTLS; S250 SMDTGSPAELSPTTLSPVNHS; S255 SPAELSPTTLSPVNHSLDLQP; PMID 12193595
- SP1 (Sp1 transcription factor): T453 VPNSGPIIIRTPTVGPNGQVS; T739 GAGSEGSGTATPSALITTNMV; PMID 14593115, 11904305
- MBP (myelin basic protein): T232 HFFKNIVTPRTPPPSQGKGRG; PMID 1939237
- CAD (carbamoyl-phosphate synthetase 2, aspartate transcarbamylase, and dihydroorotase): T456 LADKVYFLPITPHYVTQVIRN; PMID 15890648
- POLR2A (RNA polymerase II subunit A): S1619 TPQSPSYSPTSPSYSPTSPSY; PMID 12721286
- CTTN (cortactin): S405 ARAKTQTPPVSPAPQPTEERL; S418 PQPTEERLPSSPVYEDAASFK; PMID 10537323
- GSK3B (glycogen synthase kinase 3 beta): T43 DGSKVTTVVATPGQGPDRPQE; PMID 16039586
- SMAD4 (SMAD family member 4): T277 TWTGSRTAPYTPNLPHHQNGH; PMID 12801888
- FOS (Fos proto-oncogene, AP-1 transcription factor subunit): T232 DLTGGLPEVATPESEEAFTLP; T325 PMATELEPLCTPVVTCTPSCT; T331 EPLCTPVVTCTPSCTAYTSSF; PMID 7816602, 12972619
- HSPB8 (heat shock protein family B (small) member 8): S27 RRDPFRDSPLSSRLLDDGFGM; T87 ARFGVPAEGRTPPPFPGEPWK; PMID 11342557
- CEBPA (CCAAT enhancer binding protein alpha): S21 PRPPMSSHLQSPPHAPSSAAF; PMID 14701740
- UBTF (upstream binding transcription factor): T117 KHPDFPKKPLTPYFRFFMEKR; T201 KKSDIPEKPKTPQQLWYTHEK; PMID 11741541
- CASP9 (caspase 9): T125 IRKPEVLRPETPRPVDIGSGG; PMID 12792650
- SYN3 (synapsin III): S470 RLSPQGQQPLSPQSGSPQQQR; PMID 14732590
- PGR (progesterone receptor): S294 EQDAPMAPGRSPLATTVMDFI; PMID 10655479, 12529413
- GAB2 (GRB2 associated binding protein 2): S623 DYLALDFQPSSPSPHRKPSTS; PMID 15356145
- HNRNPK (heterogeneous nuclear ribonucleoprotein K): S284 PPSRRDYDDMSPRRGPPPPPP; S353 ETWDSAIDTWSPSEWQMAYEP; PMID 11259409
- TOP2A (DNA topoisomerase II alpha): S1213 KKTQMAEVLPSPRGQRVIPRI; S1247 KKIKNENTEGSPQEDGVELEG; S1354 DDEDFVPSDASPPKTKTSPKL; S1361 SDASPPKTKTSPKLSNKELKP; S1393 DVKGSVPLSSSPPATHFPDET; PMID 7635160
- EGFR (epidermal growth factor receptor): T693 LQERELVEPLTPSGEAPNQAL; PMID 1939237
- CEBPB (CCAAT enhancer binding protein beta): T235 STSSSSSPPGTPSPADAKAPP; PMID 12213825
- ADAM17 (ADAM metallopeptidase domain 17): T735 RIIKPFPAPQTPGRLQPAPVI; PMID 12058067
- MYB (MYB proto-oncogene, transcription factor): S532 LLKKIKQEVESPTDKSGNFFC; PMID 8960373
- MKNK1 (MAPK interacting serine/threonine kinase 1): T385 QGQAPEKGLPTPQVLQRNSST; PMID 9155018
- MCL1 (MCL1 apoptosis regulator, BCL2 family member): T163 NTSTDGSLPSTPPPAEEEEDE; PMID 15241487
- STAT5A (signal transducer and activator of transcription 5A): S780 RPMDSLDSRLSPPAGLFTSAR; PMID 10194762
- LCK (LCK proto-oncogene, Src family tyrosine kinase): S42 GKGTLLIRNGSEVRDPLVTYE; PMID 8226850, 8506364
- KRT8 (keratin 8): S432 GLSSAYGGLTSPGLSYSLGSS; PMID 9524113
- RPS3 (ribosomal protein S3): T42 DGYSGVEVRVTPTRTEIIILA; PMID 15950189
- CAPN2 (calpain 2): S50 LEAGTLFQDPSFPAIPSALGF; PMID 14993287
- BCL2L11 (BCL2 like 11): S69 SPQGPLAPPASPGPFATRSPL; PMID 15486195, 14555991
- NCOA1 (nuclear receptor coactivator 1): T1179 YPPNYGTNPGTPPASTSPFSQ; S1185 TNPGTPPASTSPFSQLAANPE; PMID 12163482
- LIFR (LIF receptor subunit alpha): S1044 VNTWNLVSPDSPRSIDSNSEI; PMID 7777512
- CALD1 (caldesmon 1): S789 WEKQSVDKVTSPTKV; PMID 10514499
- DUSP6 (dual specificity phosphatase 6): S159 TNLDGSCSSSSPPLPVLGLGG; PMID 15632084
- MED1 (mediator complex subunit 1): T1457 SPSHSKSPAYTPQNLDSESES; PMID 12356758, 16314496
- IRS1 (insulin receptor substrate 1): S616 LHTDDGYMPMSPGVAPVPSGR; PMID 15001544
- RPS6KA3 (ribosomal protein S6 kinase A3): T577 QLRAENGLLMTPCYTANFVAP; PMID 10980595
- SPIB (Spi-B transcription factor): T56 DWTVAPPVPATPYEAFDPAAA; PMID 8632909
- ESR1 (estrogen receptor 1): S118 LMLLHPPPQLSPFLQPHGQQV; PMID 7491495
- PLCB1 (phospholipase C beta 1): S982 KDSKKKSEPSSPDHGSSTIEQ; PMID 11287604
- TAL1 (TAL bHLH transcription factor 1, erythroid differentiation factor): S122 LPGDGRMVQLSPPALAAPAAP; PMID 8423803
